Hexadecyltrimethylammonium Chloride: biotransformation pathway (enviPath, EAWAG-BBD)

Hexadecyltrimethylammonium (hta) chloride is a quaternary ammonium salt that is widely used in consumer products. This synthetic organic chemical is an active ingredient for hair conditioner, anti-static agents, detergent sanitizer, and performs as a disinfection agent. It is present in wastewaters and usually biodegraded and adsorbed in wasterwater treatment plants, but small amounts will enter natural ecosystems. Pseudomonas sp. B1 metabolizes hexadecyltrimethylammonium chloride with NAD(P)H and oxygen to yield hexadecanal and trimethylamine. Hexadecanal can be converted directly into hexadecanoyl-CoA by hexadecanal dehydrogenase, or can be oxidized to hexadecanoate before conversion into hexadecanoyl-CoA ([http://www.ncbi.nlm.nih.gov/pubmed/1444422|van Ginkel et al., 1992]). Both routes lead into common intermediary metabolism. The other initial product, trimethylamine, is degraded by Pseudomonas 3A2, Pseudomonas aminovorans, and Hyphomicrobium vulgare. It can also degrade in two branches: it may go through subsequent demethylations to liberate formaldehyde ([http://www.ncbi.nlm.nih.gov/pubmed/15760891|Shi et al., 2005]) or be oxidized to trimethylamine N-oxide before demethylation ([http://www.ncbi.nlm.nih.gov/pubmed/4404764|Large et al., 1972]).